hsa-miR-378g
Homo sapiens, DIANA-TarBase

Experimentally supported targets (91):
LILRB1, LAMC2, CDH1, ANKZF1, CD274, GAB2, SIGMAR1, TIPARP, MXRA5, METTL15, SACK1G, NSMCE3, ISY1-RAB43, CREBBP, BLOC1S6, PCDHGA4, PPP1R37, CEP350, PISD, ESRRA, RAPGEF2, ARHGEF12, FUBP1, RUBCN, USP24,
APC, BRD7, TRAPPC8, REEP2, HSP90AB1, DIDO1, MBP, H2AZ2, RAB32, CDKN1A, NAV1, HTT, TPM4, CLPS, TOP1, PPP3CC, MIDEAS, MBD3, ABL1, MAP2, MCU, SLC7A11, VEZF1, KCTD20, SPAG7,
SH3GLB1, PRRC2C, NRBF2, ENO2, EDARADD, ARHGAP12, TUBGCP3, TOP6BL, SLC25A20, CBLL1, RPL37A, ZNF410, TAOK1, ZNF674, HSPG2, SLC7A8, CPLX2, MYO1D, NT5E, PLCXD3, SMPD1, PPP1R10, HIPK2, IQCN, CRP,
HECTD3, ITPRID2, PABPC3, BPHL, SAE1, EIF6, CDYL, FBXL14, TNRC6C, ABCC9, KIF1B, ZDHHC9, CKAP5, BPTF, SCAMP5, LMNA
